A lipid-related gene of Rattus norvegicus (LIPID MAPS Proteome Database).

EC Number: 2.3.1.-
Catalytic Activity: Acyl-CoA + 1-acyl-sn-glycero-3-phosphocholine = CoA + 1,2-diacyl-sn-glycero-3-phosphocholine.
Function: Seems to be the major enzyme contributing to lysophosphatidylcholine acyltransferase activity in the liver. Favors unsaturated fatty acyl-CoAs as acyl donors compared to saturated fatty acyl-CoAs. Displays lysophosphatidylserine acyltransferase (LPSAT) activity (By similarity)
Pathway: Lipid metabolism; phospholipid metabolism.
Similarity: Belongs to the membrane-bound acyltransferase family
Subcellular Location: Endoplasmic reticulum membrane {ECO:0000250}; Multi-pass membrane protein .
KEGG pathways: Glycerophospholipid metabolism
Reactome pathways: Acyl chain remodelling of PC; Acyl chain remodelling of PE; Acyl chain remodelling of PS; Glycerophospholipid biosynthesis; Metabolism; Metabolism of lipids and lipoproteins; Phospholipid metabolism
GO function: 1-acylglycerophosphocholine O-acyltransferase activity (IEA)
GO process: phospholipid biosynthetic process (IEA); regulation of plasma lipoprotein particle levels (IEA)
GO component: endoplasmic reticulum (IEA); integral component of membrane (IEA)
Domains: Membrane bound O-acyl transferase, MBOAT

The entry described above is Lpcat3, lysophosphatidylcholine acyltransferase 3 (Rattus norvegicus).